Slc25a28 (MGI:MGI:2180509)
Organism: Mus musculus
Type: Gene Ontology causal activity model

Other statements:
- Slc25a28 (located in mitochondrion (part of brain)) [high throughput direct assay: PMID 14651853]
- Slc25a28 (located in mitochondrion (part of liver)) [high throughput direct assay: PMID 14651853]
- Slc25a28 (located in mitochondrion (part of metanephros)) [high throughput direct assay: PMID 14651853]
- Slc25a28 (located in mitochondrion) [high throughput direct assay: PMID 18614015]